Ortholog: ATP-binding cassette, subfamily B, bacterial RamA/AmfB
KEGG ortholog K24910
Symbol: ramA, amfB

[Functional classification]
- KEGG Orthology (KO) > Brite Hierarchies > Protein families: signaling and cellular processes > Transporters
- Transporters > ABC transporters, eukaryotic type > ABCB (MDR/TAP) subfamily > ABCB-BAC subgroup

[Cross-references]
- COG: COG1132
- TC: 3.A.1.127

[References]
- Ma H and Kendall K. Cloning and analysis of a gene cluster from Streptomyces coelicolor that causes accelerated aerial mycelium formation in Streptomyces lividans. J Bacteriol 176:3800-11 (1994) PMID:8206859
- Ueda K et al. AmfS, an extracellular peptidic morphogen in Streptomyces griseus. J Bacteriol 184:1488-92 (2002) doi:10.1128/jb.184.5.1488-1492.2002
